SIT1 (signaling threshold regulating transmembrane adaptor 1)
Signalling relations curated in SPIKE. Organism: Homo sapiens.

- Upstream: LCK activates (+) SIT1 by phosphorylation [Marie-Cardine 1999, PMID 10209036]
- Upstream: FYN activates (+) SIT1 by phosphorylation [Marie-Cardine 1999, PMID 10209036]
- Interacts with: PTPN11 [PMID 10209036]; FYN (IP) [PMID 16713569]